Target: ADIPOQ
Organism: Homo sapiens
Identifier: Q15848
Protein name: Adiponectin

Regulation collected from pathway and interaction resources:
1. CEBPA+FOXO1 complex activates ADIPOQ [SPIKE; PMID 17090532, 18391971]
2. PPARG (Peroxisome proliferator-activated receptor gamma) activates ADIPOQ [SPIKE, Wang; PMID 12829629, 20592862]
3. COLGALT1 (Procollagen galactosyltransferase 1) activates ADIPOQ [SIGNOR; PMID 28428430]
4. Signalling regulators without a cited paper, each inhibits ADIPOQ: AHSG, NR3C1, PRKAB1, TNF [Wang]
5. Signalling regulators without a cited paper, each activates ADIPOQ: RXRA, RXRB, RXRG [Wang]
6. PPARG (Peroxisome proliferator-activated receptor gamma) induces transcription of ADIPOQ [ARACNe-GTEx, ExTRI, GEREDB, KEGG, NTNU.Curated, RegNetwork, TFe, TRED, TRRUST, DoRothEA confidence A; PMID 11533050, 12829629, 12927809, 15764598, 16803864, 18296319, 18373719, 18804108, 19324019, 19833717, 19843873, 19954946, 20473515, 20484463, 20622112, 20668453, 23381555]
7. CEBPA (CCAAT/enhancer-binding protein alpha) induces transcription of ADIPOQ [ARACNe-GTEx, ExTRI, GOA, NTNU.Curated, RegNetwork, TRED, DoRothEA confidence D; PMID 15919796, 17090532, 18931025, 19932681]
8. TFAP2B (Transcription factor AP-2-beta) represses transcription of ADIPOQ [ExTRI, SIGNOR, TRRUST, DoRothEA confidence D; PMID 16954217, 19325541, 20097161, 21345437]
9. SREBF1 (Sterol regulatory element-binding protein 1) induces transcription of ADIPOQ [ExTRI, NTNU.Curated; PMID 15037635, 18669923, 19932681]
10. ATF3 (Cyclic AMP-dependent transcription factor ATF-3) represses transcription of ADIPOQ [ExTRI, GOA; PMID 16644691, 19932681]
11. CREB1 (Cyclic AMP-responsive element-binding protein 1) induces transcription of ADIPOQ [ExTRI, NTNU.Curated; PMID 19932681, 23568554]
12. HIF1A (Hypoxia-inducible factor 1-alpha) induces transcription of ADIPOQ [ExTRI, GEREDB, TFe, DoRothEA confidence A; PMID 18287886, 23255598]
13. NR5A2 (Nuclear receptor subfamily 5 group A member 2) induces transcription of ADIPOQ [ExTRI, NTNU.Curated; PMID 12829629, 16803864]
14. PPARA (Peroxisome proliferator-activated receptor alpha) induces transcription of ADIPOQ [ExTRI, NTNU.Curated; PMID 12829629, 17194889]
15. FOXO1 (Forkhead box protein O1) induces transcription of ADIPOQ [ExTRI, GOA, NTNU.Curated, Pavlidis2021, TFactS; PMID 17090532]
16. NCOA1 (Nuclear receptor coactivator 1) induces transcription of ADIPOQ [ExTRI, NTNU.Curated; PMID 18584035]
17. NFATC4 (Nuclear factor of activated T-cells, cytoplasmic 4) represses transcription of ADIPOQ [ExTRI, GOA; PMID 16644691]
18. NR0B2 (Nuclear receptor subfamily 0 group B member 2) induces transcription of ADIPOQ [ExTRI, NTNU.Curated; PMID 16803864]
19. SP1 (Transcription factor Sp1) induces transcription of ADIPOQ [ExTRI, RegNetwork, TRED, TRRUST, DoRothEA confidence A; PMID 12378384]
20. STAT3 (Signal transducer and activator of transcription 3) induces transcription of ADIPOQ [ExTRI, NTNU.Curated; PMID 23255598]
21. hsa-miR-9 targets the mRNA of ADIPOQ [miRTarBase; PMID 33451320]
22. Binding partners, no direction known: ADIPOQ [BioGRID, HINT; PMID 12021245, 19855092, 31915248]; SGTA [HINT, HuRI, IntAct; PMID 25910212, 31515488, 32296183]; SYNE4 [HINT, HuRI, IntAct; PMID 25910212, 32296183]

Intercellular roles and location: ecm, extracellular, intracellular, ligand, secreted